Organism: Homo sapiens

Ligands in cell-cell communication lists:
1. PRLR (Prolactin receptor): listed by Cellinker (via LIANA)

Receptor: EMC1
Protein name: ER membrane protein complex subunit 1